COL25A1-DT (Homo sapiens): relations recorded in Comparative Toxicogenomics Database

COL25A1-DT is affected by (+)-catechin [PMID 24763279].